Organisms with evidence: Pseudomonas putida F1, Pseudomonas nitroreducens, Pseudomonas putida, Escherichia coli str. K-12 substr. MG1655, Comamonas testosteroni CNB-1, Bordetella sp. 10d, Pseudomonas sp. CF600, Clostridium acetobutylicum ATCC 824, Salmonella enterica subsp. enterica serovar Typhimurium str. LT2, Chlamydomonas reinhardtii, Bilophila wadsworthia
Source: MetaCyc
The source copy stores no step order; order and directions below are inferred from shared metabolites.

Reaction steps:
1. p-cymene + 2 reduced ferredoxin [iron-sulfur] cluster + oxygen + 2 H+ => 4-isopropylbenzyl alcohol + 2 oxidized ferredoxin [iron-sulfur] cluster + H2O (EC 1.14.15.25)
   enzyme: p-cymene methyl-monooxygenase [Pseudomonas putida], encoded by cymAa (O33456)
2. 4-isopropylbenzyl alcohol + NAD+ => p-cumic aldehyde + NADH + H+ (EC 1.1.1.M33)
   enzyme: p-cumic alcohol dehydrogenase [Pseudomonas putida], encoded by cymB (O33454)
3. p-cumic aldehyde + NAD+ + H2O => 2 H+ + p-cumate + NADH (EC 1.2.1.29)
   enzyme: cumic aldehyde dehydrogenase [Pseudomonas putida], encoded by cymC (O33455)
4. H+ + p-cumate + NADH + oxygen => (2R,3S)-2,3-dihydroxy-2,3-dihydro-p-cumate + NAD+ (EC 1.14.12.25)
   enzyme: p-cumate 2,3-dioxygenase [Pseudomonas putida], encoded by cmtAa (CBP06_10610) + cmtAb (CBP06_10605) + cmtAc (CBP06_10600) + cmtAd (CBP06_10585)
5. (2R,3S)-2,3-dihydroxy-2,3-dihydro-p-cumate + NAD+ => H+ + 2,3-dihydroxy-p-cumate + NADH (EC 1.3.1.58)
   enzyme: 2,3-dihydroxy-2,3-dihydro-p-cumate dehydrogenase [Pseudomonas putida], encoded by cmtB (Pput_2895)
6. 2,3-dihydroxy-p-cumate + oxygen => 2-hydroxy-3-carboxy-6-oxo-7-methylocta-2,4-dienoate + H+ (EC 1.13.11.M5)
   enzyme: 2,3-dihydroxy-p-cumate 3,4-dioxygenase [Pseudomonas putida], encoded by cmtC (Q51976)
7. 2-hydroxy-3-carboxy-6-oxo-7-methylocta-2,4-dienoate + H+ => 2-hydroxy-7-methyl-6-oxo-2,4-octadienoate + CO2 (EC 4.1.1.M8)
   enzyme: 2-hydroxy-3-carboxy-6-oxo-7-methylocta-2,4-dienoate decarboxylase [Pseudomonas putida], encoded by cmtD (Q51979)
8. 2-hydroxy-7-methyl-6-oxo-2,4-octadienoate + H2O => (2Z)-2-hydroxypenta-2,4-dienoate + H+ + isobutanoate (EC 3.7.1.-)
   enzyme: 2-hydroxy-7-methyl-6-oxo-2,4-octadienoate hydrolase [Pseudomonas putida], encoded by cmtE (Q51980)
   enzyme: 2-hydroxy-6-oxo-7-methyl-octa-2,4-dienoate hydrolase [Pseudomonas nitroreducens], encoded by hbpD (O06648)
9. (2Z)-2-hydroxypenta-2,4-dienoate + H2O => (S)-4-hydroxy-2-oxopentanoate (EC 4.2.1.80)
   enzyme: 2-oxopent-4-enoate hydratase, gene not recorded
   enzyme: 2-oxopent-4-enoate hydratase [Pseudomonas putida], encoded by xylJ (P23107), cmtF, todG
   enzyme: 2-oxopent-4-enoate hydratase [Escherichia coli], encoded by mhpD (b0350); cofactors: Mn2+; inhibited by oxalate; located in cytosol
   enzyme: 2-oxopent-4-enoate hydratase [Comamonas testosteroni], encoded by cnbE (Q38M38)
   enzyme: 2-oxopent-4-enoate hydratase, gene not recorded; cofactors: Mg2+; inhibited by Hg2+
   enzyme: 2-oxopent-4-enoate hydratase [Bordetella sp. 10d], encoded by ahdF
10. (S)-4-hydroxy-2-oxopentanoate <=> acetaldehyde + pyruvate (EC 4.1.3.39)
   enzyme: 4-hydroxy-2-oxovalerate aldolase, gene not recorded
   enzyme: 4-hydroxy-2-oxovalerate aldolase [Pseudomonas putida], encoded by todH (Pput_2873), xylK (P51019), cmtG
   enzyme: 4-hydroxy-2-oxovalerate aldolase [Pseudomonas sp. CF600], encoded by dmpG (P51016); activated by Mn2+ (allosteric); inhibited by Zn2+ (allosteric), NADH
   enzyme: 4-hydroxy-2-oxovalerate aldolase [Escherichia coli], encoded by mhpE (b0352); located in cytosol
11. acetaldehyde + coenzyme A + NAD+ <=> acetyl-CoA + NADH + H+ (EC 1.2.1.10)
   enzyme: acylating aldehyde dehydrogenase [Pseudomonas putida], encoded by todI (Q51949)
   enzyme: acetaldehyde dehydrogenase [Clostridium acetobutylicum], encoded by adhE (CA_P0162)
   enzyme: acetaldehyde dehydrogenase [Escherichia coli], encoded by adhE (b1241); cofactors: Fe2+; activated by a thiol, 3-pyridinecarboxaldehyde adenine dinucleotide, NAD+; inhibited by AMP (competitive), guaiacol, ADP-D-ribose, benzaldehyde (competitive), AMP; located in cytosol
   enzyme: acetaldehyde dehydrogenase (acetylating) [Salmonella enterica], encoded by eutE (STM2463)
   enzyme: acetaldehyde dehydrogenase (acetylating) [Escherichia coli], encoded by mhpF (b0351); inhibited by acetaldehyde (competitive); located in cytosol
   enzyme: acetaldehyde dehydrogenase [Chlamydomonas reinhardtii], encoded by ADH1 (A8JI07); located in chloroplast
   enzyme: acetaldehyde dehydrogenase [Escherichia coli], encoded by eutE (b2455); located in cytosol
   enzyme: acetaldehyde dehydrogenase, gene not recorded
   enzyme: aldehyde dehydrogenase, gene not recorded
   enzyme: acetaldehyde dehydrogenase (acylating) [Pseudomonas sp. CF600], encoded by dmpF (Q52060)
   enzyme: acetaldehyde dehydrogenase (acetylating) [Bilophila wadsworthia], encoded by adhE (HMPREF0179_00640)
   enzyme: acetaldehyde dehydrogenase [Pseudomonas putida], encoded by cmtH

Genes (30): cymAa, cymB, cymC, cmtAa, cmtAb, cmtAc, cmtAd, cmtB, cmtC, cmtD, cmtE, hbpD, xylJ, mhpD, cnbE, cmtF, todG, ahdF, todH, dmpG, xylK, mhpE, cmtG, todI, adhE, eutE, mhpF, ADH1, dmpF, cmtH

This is the pathway p-cymene degradation

Identifier: PWY-5266
Pathway class: Aromatic Compound Degradation
Sub-pathways: 2-hydroxypenta-2,4-dienoate degradation; p-cumate degradation to 2-hydroxypentadienoate; p-cymene degradation to p-cumate
Expected taxonomic range: Pseudomonadota
Key reactions: p-cymene methyl-monooxygenase; p-cumate 2,3-dioxygenase
